# Erythrokeratoderma
Organism: Homo sapiens
Source: DisGeNet, disease

Members (42):
1. AAGAB, ALOX12B, ALOXE3, AQP5, CARD14, CAST, DES, DSC2, DSG1, DSG2, DSP, ELOVL4, ENPP1, FAM83G, GJA1, GJB2, GJB3, GJB4, GJB6, JUP, KANK2, KDSR, KRT10, KRT14, KRT16, KRT17, KRT6A, KRT6B, KRT6C, LIPH, MBTPS2, POMP, RHBDF2, RSPO1, SASH1, SDR9C7, SERPINB7, SLURP1, SMARCAD1, SNAP29, TAT, TRPV3